Lipoteichoic acid biosynthesis in Lactococcus lactis subsp. cremoris (strain MG1363)

Class: Cell wall biogenesis

Member: D-alanyl carrier protein, gene dltC (llmg_1221), UniProt A2RKK0
  Location: Cytoplasm
  Function: Carrier protein involved in the D-alanylation of lipoteichoic acid (LTA). The loading of thioester-linked D-alanine onto DltC is catalyzed by D-alanine--D-alanyl carrier protein ligase DltA. The DltC-carried D-alanyl group is further transferred to cell membrane phosphatidylglycerol (PG) by forming an ester bond, probably catalyzed by DltD. D-alanylation of LTA plays an important role in modulating the properties of the cell wall in Gram-positive bacteria, influencing the net charge of the cell wall.
  Evidence for the pathway: by sequence model
